DNA-directed RNA polymerase subunit beta-beta'
KEGG ortholog K13797
Symbol: rpoBC
EC: 2.7.7.6

## Pathways
* RNA polymerase (map03020)

## Functional classification
* KEGG Orthology (KO) > Brite Hierarchies > Protein families: genetic information processing > Transcription machinery
* KEGG Orthology (KO) > Brite Hierarchies > Protein families: genetic information processing > DNA repair and recombination proteins
* Enzymes > 2. Transferases > 2.7  Transferring phosphorus-containing groups > 2.7.7  Nucleotidyltransferases > 2.7.7.6  DNA-directed RNA polymerase
* Transcription machinery > Prokaryotic type > Bacterial type > RNA polymerase > Core subunits
* DNA repair and recombination proteins > Prokaryotic type > SSBR (single strand breaks repair) > NER (nucleotide excision repair) > TCR (transcription coupled repair) factors > DNA-directed RNA polymerase complex (RNAP)
* RNA polymerases [br01611.html] > RNA polymerases in prokaryotes and eukaryotes

## Cross-references
* COG: COG0085 COG0086
* GO: 0003899

## References
* Raudonikiene A et al. Helicobacter pylori with separate beta- and beta'-subunits of RNA polymerase is viable and can colonize conventional mice. Mol Microbiol 32:131-8 (1999) PMID:10216866
